Oasl2: innate immunity interactions
Curated in InnateDB. Organism: Mus musculus.

Complex of 45 interactors (physical association; Oasl1 dna, Irf7 dna, Fgl2 dna, Ccl5 dna, Edil3 dna, Hist1h2bb dna, Il10 dna, Rsad2 dna, Ccrn4l dna, Mx1 dna, Cd72 dna, Ifih1 dna, Cmpk2 dna, Zfp583 dna, Cbr2 dna, Oas3 dna, Mx2 dna, Gpr85 dna, Ifi27l2a dna, Bank1 dna, Olfr1230 dna, Oasl2 dna, Il27 dna, Stard6 dna, Ddx60 dna, Ddhd1 dna, Nusap1 dna, Nt5c3 dna, Rtp4 dna, Mrto4 dna, Cenpw dna, Htr2a dna, Siglec1 dna, Fbxo39 dna, Rad51 dna, Usp18 dna, Cdkn2c dna, Rdh14 dna, Plk1 dna, Ddx58 dna, Gm5129 dna, Dhx58 dna). chromatin immunoprecipitation assay, macrophage, bone marrow, PMID 22982991
Oasl2 interacts with Irf8 (physical association; Oasl2 dna). chromatin immunoprecipitation array, macrophage, ascites, PMID 21731497